Possible Mus musculus genes, matched automatically to the figure's text: ras, Sh2, Src

Caption: Termination steps during IgE-mediated activation. The cartoon expands on the behavior of SHIP presented in . This multi-domain enzyme is capable of regulating the presence of PIP3 which recruits various activation enzymes to the plasma membrane. But at the C-terminal end of SHIP, near the proline rich domain (PRD), a tyrosine phosphorylated by a src-family kinase, can recruit the adaptor protein dok (downstream of kinase) for which there are several forms. Dok recruits a rasGAP protein which down-regulates the activity of p21 ras, another small G-protein that is crucial in the initiation of the MAPK (mitogen-activated protein kinases) pathway and other pathways to secretion. The MAPK kinase pathway (raf->MEK->Erk) specifically regulates cPLA2 and the arachidonic acid metabolism pathway but p21Ras controls other pathways as well. On the right side of the cartoon is a representation of the potential role of SHP-1 (SH2-containing tyrosine phosphatase). SHP-1 represents a family of tyrosine phosphatases that are actively recruited into activation cascades, but there are also constitutively acting tyrosine phosphatases that control set-points for activation. The cartoon represents only a small subset of the negative feedback loops that operate during activation, but these two phosphatases act as negative feedback on early steps of the cascade.
Paper: IgE-dependent signaling as a therapeutic target for allergies. Donald W. MacGlashan. Trends Pharmacol Sci. ;33(9):502-509. PMC3427396, F2
Pathway figure: Termination steps during IgE-mediated activation
